lactose synthase
Rhea reaction RHEA:12404

Enzyme classification: EC 2.4.1.22, lactose synthase
Equation: D-glucose + UDP-alpha-D-galactose = lactose + UDP + H(+)
Left side:
- D-glucose [D-glucopyranose]: CHEBI:4167; formula C6H12O6, charge 0; SMILES OC[C@H]1OC(O)[C@H](O)[C@@H](O)[C@@H]1O
- UDP-alpha-D-galactose [UDP-α-D-galactose(2−)]: CHEBI:66914; formula C15H22N2O17P2, charge -2; SMILES O=c1ccn([C@@H]2O[C@H](COP(=O)([O-])OP(=O)([O-])O[C@H]3O[C@H](CO)[C@H](O)[C@H](O)[C@H]3O)[C@@H](O)[C@H]2O)c(=O)[nH]1
Right side:
- lactose: CHEBI:17716; formula C12H22O11, charge 0; SMILES OC[C@H]1O[C@@H](O[C@H]2[C@H](O)[C@@H](O)C(O)O[C@@H]2CO)[C@H](O)[C@@H](O)[C@H]1O
- UDP [UDP(3−)]: CHEBI:58223; formula C9H11N2O12P2, charge -3; SMILES O=c1ccn([C@@H]2O[C@H](COP(=O)([O-])OP(=O)([O-])[O-])[C@@H](O)[C@H]2O)c(=O)[nH]1
- H(+) [hydron]: CHEBI:15378; formula H, charge 1; SMILES [H+]
Reaction SMILES (left to right): OC[C@H]1OC(O)[C@H](O)[C@@H](O)[C@@H]1O.O=C1C=CN([C@@H]2O[C@H](COP(=O)([O-])OP(=O)([O-])O[C@H]3O[C@H](CO)[C@H](O)[C@H](O)[C@H]3O)[C@@H](O)[C@H]2O)C(=O)N1>>OC[C@H]1O[C@@H](O[C@H]2[C@H](O)[C@@H](O)C(O)O[C@@H]2CO)[C@H](O)[C@@H](O)[C@H]1O.O=C1C=CN([C@@H]2O[C@H](COP(=O)([O-])OP(=O)([O-])[O-])[C@@H](O)[C@H]2O)C(=O)N1.[H+]
Status: approved, chemically balanced.
Gene Ontology function: GO:0004461 lactose synthase activity
Cross-references: MetaCyc LACTOSE-SYNTHASE-RXN; Reactome R-HSA-5653878.5; KEGG R00503

Enzymes curated in Swiss-Prot (7 proteins, 5 organisms):
- Bos taurus (Bovine): B4GALT1, Beta-1,4-galactosyltransferase 1 (P08037; physiological direction left-to-right; experimental; PMID:12927542, PMID:9405390)
- Homo sapiens (Human): B4GALT2, Beta-1,4-galactosyltransferase 2 (O60909; physiological direction left-to-right; experimental; PMID:9405390); B4GALT1, Beta-1,4-galactosyltransferase 1 (P15291; physiological direction left-to-right; experimental; PMID:16157350)
- Cricetulus griseus (Chinese hamster) (Cricetulus barabensis griseus): B4GALT2, Beta-1,4-galactosyltransferase 2 (Q80WN9; physiological direction left-to-right; by similarity)
- Mus musculus (Mouse): B4galt1, Beta-1,4-galactosyltransferase 1 (P15535; physiological direction left-to-right; by similarity); B4galt2, Beta-1,4-galactosyltransferase 2 (Q9Z2Y2; physiological direction left-to-right; by similarity)
- Rattus norvegicus (Rat): B4galt1, Beta-1,4-galactosyltransferase 1 (P80225; physiological direction left-to-right; by similarity)

Literature: PMID:5440844, PMID:15678424, PMID:14005251, PMID:812340
